EC 4.1.1.9: malonyl-CoA decarboxylase (BRENDA) (part 3 of 7)
Reaction: malonyl-CoA = acetyl-CoA + CO2

Inhibitors (-) (continued):
- ethyl [[(5-methyl-4-[4-[2,2,2-trifluoro-1-hydroxy-1-(trifluoromethyl)ethyl]phenyl]isoxazol-3-yl)carbamoyl]amino]acetate; Homo sapiens [Li 2008]
- iodoacetamide (1 mM, 16% inhibition); Rhizobium leguminosarum [An 1999]
- L-malate; Homo sapiens [Lo 2008]
- malonyl-CoA; Homo sapiens [Ling 2016]
- methyl (2E)-3-[2-(1-methylethyl)-1-[4-[2,2,2-trifluoro-1-hydroxy-1-(trifluoromethyl)ethyl]phenyl]-1H-imidazol-5-yl]prop-2-enoate; Homo sapiens [Li 2008]
- methyl (2E)-3-[2-(1-methylpropyl)-1-[4-[2,2,2-trifluoro-1-hydroxy-1-(trifluoromethyl)ethyl]phenyl]-1H-imidazol-5-yl]prop-2-enoate; Homo sapiens [Li 2008]
- methyl (2E)-3-[2-(1-methylpropyl)-1-[4-[2,2,2-trifluoro-1-hydroxy-1-(trifluoromethyl)ethyl]phenyl]-4,5-dihydro-1H-imidazol-5-yl]prop-2-enoate; Rattus norvegicus [Patel 2007]
- methyl 2,2-diethyl-4-[([5-[2,2,2-trifluoro-1-hydroxy-1-(trifluoromethyl)ethyl]-4,5-dihydroisoxazol-3-yl]carbonyl)amino]butanoate; Homo sapiens [Li 2008]
- methyl 2,2-diethyl-4-[([5-[2,2,2-trifluoro-1-hydroxy-1-(trifluoromethyl)ethyl]-4,5-dihydroisoxazol-3-yl]carbonyl)amino]pentanoate; Homo sapiens [Li 2008]
- methyl 3-[2-(1-methylethyl)-1-[4-[2,2,2-trifluoro-1-hydroxy-1-(trifluoromethyl)ethyl]phenyl]-1H-imidazol-5-yl]propanoate; Homo sapiens [Li 2008]
- methyl 3-[2-(1-methylethyl)-1-[4-[2,2,2-trifluoro-1-hydroxy-1-(trifluoromethyl)ethyl]phenyl]-4,5-dihydro-1H-imidazol-5-yl]propanoate; Rattus norvegicus [Patel 2007]
- methyl 3-[2-(1-methylpropyl)-1-[4-[2,2,2-trifluoro-1-hydroxy-1-(trifluoromethyl)ethyl]phenyl]-1H-imidazol-5-yl]propanoate; Homo sapiens [Li 2008]
- methyl 3-[2-(1-methylpropyl)-1-[4-[2,2,2-trifluoro-1-hydroxy-1-(trifluoromethyl)ethyl]phenyl]-4,5-dihydro-1H-imidazol-5-yl]propanoate; Rattus norvegicus [Patel 2007]
- methyl 4-[(2-methylpropanoyl)[5-[2,2,2-trifluoro-1-hydroxy-1-(trifluoromethyl)ethyl]-1,3-thiazol-2-yl]amino]benzoate; Rattus norvegicus [Patel 2007]
- methyl 4-[(morpholin-4-ylcarbonyl)[4-[2,2,2-trifluoro-1-hydroxy-1-(trifluoromethyl)ethyl]phenyl]amino]butanoate; Homo sapiens [Li 2008]
- methyl 4-[[4-(1,1,1,3,3,3-hexafluoro-2-hydroxypropan-2-yl)phenyl](morpholin-4-ylcarbonyl)amino]butanoate; Homo sapiens [Singh 2009]
- methyl 4-methyl-2-(2-methylpropyl)-2-[2-[([5-[2,2,2-trifluoro-1-hydroxy-1-(trifluoromethyl)ethyl]-4,5-dihydroisoxazol-3-yl]carbonyl)amino]ethyl]pentanoate; Homo sapiens [Li 2008]
- methyl 5-(N-(4-(1,1,1,3,3,3-hexafluoro-2-hydroxypropan-2-yl)phenyl)morpholine-4-carboxamido)pentanoate; Homo sapiens [Cheng 2006a]
- methyl 5-[(2-methylpropanoyl)[4-[2,2,2-trifluoro-1-hydroxy-1-(trifluoromethyl)ethyl]phenyl]amino]pentanoate; Homo sapiens [Li 2008]
- methyl 5-[(morpholin-4-ylcarbonyl)[4-[2,2,2-trifluoro-1-hydroxy-1-(trifluoromethyl)ethyl]phenyl]amino]pentanoate; Homo sapiens [Li 2008]
- methyl 5-[[4-(1,1,1,3,3,3-hexafluoro-2-hydroxypropan-2-yl)phenyl](2-methylpropanoyl)amino]pentanoate; Homo sapiens [Singh 2009]
- methyl 5-[[4-(1,1,1,3,3,3-hexafluoro-2-hydroxypropan-2-yl)phenyl](morpholin-4-ylcarbonyl)amino]pentanoate; Homo sapiens [Singh 2009]
- methyl [(2-methylpropanoyl)[4-[2,2,2-trifluoro-1-hydroxy-1-(trifluoromethyl)ethyl]phenyl]amino]acetate; Homo sapiens [Li 2008]
- methyl [(morpholin-4-ylcarbonyl)[4-[2,2,2-trifluoro-1-hydroxy-1-(trifluoromethyl)ethyl]phenyl]amino]acetate; Homo sapiens [Li 2008]
- methyl [[4-(1,1,1,3,3,3-hexafluoro-2-hydroxypropan-2-yl)phenyl](2-methylpropanoyl)amino]acetate; Homo sapiens [Singh 2009]
- methyl N-(3-phenylpropanoyl)-N-[4-[2,2,2-trifluoro-1-hydroxy-1-(trifluoromethyl)ethyl]phenyl]glycinate; Homo sapiens [Li 2008]
- methyl N-(morpholin-4-ylcarbonyl)-N-[4-[2,2,2-trifluoro-1-hydroxy-1-(trifluoromethyl)ethyl]phenyl]-b-alaninate; Homo sapiens [Li 2008]
- methyl N-[4-(1,1,1,3,3,3-hexafluoro-2-hydroxypropan-2-yl)phenyl]-N-(3-phenylpropanoyl)glycinate; Homo sapiens [Singh 2009]
- methyl N-[4-(1,1,1,3,3,3-hexafluoro-2-hydroxypropan-2-yl)phenyl]-N-(morpholin-4-ylcarbonyl)-beta-alaninate; Homo sapiens [Singh 2009]
- methyl N-[4-(1,1,1,3,3,3-hexafluoro-2-hydroxypropan-2-yl)phenyl]-N-(morpholin-4-ylcarbonyl)glycinate; Homo sapiens [Singh 2009]
- methyl-5-(N-(4-(1,1,1,3,3,3-hexafluoro-2-hydroxypropan-2-yl) phenyl)morpholine-4-carboxamido)pentanoate (i.e. CBM-301106, specific inhibitor of the enzyme); Mus musculus [Samokhvalov 2012]
- methylmalonyl-CoA; Anser sp., Rattus norvegicus, Aix sponsa, Cairina moschata, Mycobacterium tuberculosis, Saccharopolyspora erythraea [Buckner 1976, Kim 1978a, Kim 1978b, Kim 1978c, Kim 1979, Kolattukudy 1981, Hunaiti 1984]
- methylmalonyl-CoA (competitive); Rattus norvegicus [Koeppen 1974]
- morpholin-4-yl-[4-(2,2,2-trifluoro-1-hydroxy-1-trifluoromethylethyl)phenyl]methanone; Homo sapiens [Cheng 2006a]
- morpholine-4-carboxylic acid (2-hydroxyethyl)-[4-(2,2,2-trifluoro-1-hydroxy-1-trifluoromethylethyl)phenyl]amide; Rattus norvegicus, Homo sapiens [Patel 2007, Cheng 2006a]
- morpholine-4-carboxylic acid (3-cyanopropyl)-[4-(2,2,2-trifluoro-1-hydroxy-1-trifluoromethylethyl)phenyl]amide; Rattus norvegicus, Homo sapiens [Patel 2007, Cheng 2006a]
- morpholine-4-carboxylic acid [4-(2,2,2-trifluoro-1-hydroxy-1-trifluoromethylethyl)phenyl]amide; Homo sapiens [Cheng 2006a]
- morpholine-4-carboxylic acid butyl-[4-(2,2,2-trifluoro-1-hydroxy-1-trifluoromethylethyl)phenyl]amide; Rattus norvegicus, Homo sapiens [Patel 2007, Cheng 2006a]
- morpholine-4-carboxylic acid ethyl-[4-(2,2,2-trifluoro-1-hydroxy-1-trifluoromethylethyl)phenyl]amide; Rattus norvegicus, Homo sapiens [Patel 2007, Cheng 2006a]
- morpholine-4-carboxylic acid heptyl-[4-(2,2,2-trifluoro-1-hydroxy-1-trifluoromethylethyl)phenyl]amide; Rattus norvegicus, Homo sapiens [Patel 2007, Cheng 2006a]
- morpholine-4-carboxylic acid hexyl-[4-(2,2,2-trifluoro-1-hydroxy-1-trifluoromethylethyl)phenyl]amide; Rattus norvegicus, Homo sapiens [Patel 2007, Cheng 2006a]
- morpholine-4-carboxylic acid methyl-[4-(2,2,2-trifluoro-1-hydroxy-1-trifluoromethylethyl)phenyl]amide; Rattus norvegicus, Homo sapiens [Patel 2007, Cheng 2006a]
- morpholine-4-carboxylic acid octyl-[4-(2,2,2-trifluoro-1-hydroxy-1-trifluoromethylethyl)phenyl]amide; Homo sapiens [Cheng 2006a]
- morpholine-4-carboxylic acid pentyl-[4-(2,2,2-trifluoro-1-hydroxy-1-trifluoromethylethyl)phenyl]amide; Rattus norvegicus, Homo sapiens [Patel 2007, Cheng 2006a]
- morpholine-4-carboxylic acid phenethyl-[4-(2,2,2-trifluoro-1-hydroxy-1-trifluoromethylethyl)phenyl]amide; Rattus norvegicus, Homo sapiens [Patel 2007, Cheng 2006a]
- morpholine-4-carboxylic acid propyl-[4-(2,2,2-trifluoro-1-hydroxy-1-trifluoromethylethyl)phenyl]amide; Rattus norvegicus, Homo sapiens [Patel 2007, Cheng 2006a]
- N,2-dimethyl-N-[4-[2,2,2-trifluoro-1-hydroxy-1-(trifluoromethyl)ethyl]phenyl]propanamide; Homo sapiens [Li 2008]
- N,N-bis(2-methylpropyl)-4-(trifluoroacetyl)benzamide; Rattus norvegicus [Wallace 2007]
- N,N-bis(2-methylpropyl)-5-[2,2,2-trifluoro-1-hydroxy-1-(trifluoromethyl)ethyl]-4,5-dihydroisoxazole-3-carboxamide; Homo sapiens [Li 2008]
- N,N-diethyl-4-(trifluoroacetyl)benzamide; Rattus norvegicus [Wallace 2007]
- N,N-diisobutyl-4-(2,2,2-trifluoro-1-hydroxy-1-trifluoromethylethyl)benzamide; Rattus norvegicus, Homo sapiens [Patel 2007, Cheng 2006a]
- N,N-dipropyl-4-(trifluoroacetyl)benzamide; Rattus norvegicus [Patel 2007, Wallace 2007]
- N-(1,3-dimethylbutyl)-4-(trifluoroacetyl)benzamide; Rattus norvegicus [Patel 2007, Wallace 2007]
- N-(1,5-dimethylhexyl)-5-[2,2,2-trifluoro-1-hydroxy-1-(trifluoromethyl)ethyl]-4,5-dihydroisoxazole-3-carboxamide; Homo sapiens [Li 2008]
- N-(1-methylethyl)-3-phenyl-N-[4-[2,2,2-trifluoro-1-hydroxy-1-(trifluoromethyl)ethyl]phenyl]propanamide; Homo sapiens [Li 2008]
- N-(1-methylethyl)-3-pyridin-4-yl-4-(4-[2,2,2-trifluoro-1-hydroxy-1-(trifluoromethyl)ethyl]phenyl)isoxazole-5-carboxamide; Rattus norvegicus [Patel 2007]
- N-(1-methylethyl)-4-(trifluoroacetyl)benzamide; Rattus norvegicus [Wallace 2007]
- N-(1-methylethyl)-5-[2,2,2-trifluoro-1-hydroxy-1-(trifluoromethyl)ethyl]-4,5-dihydroisoxazole-3-carboxamide; Rattus norvegicus [Cheng 2006b]
- N-(1-methylethyl)-N-(2-methylpropyl)-5-[2,2,2-trifluoro-1-hydroxy-1-(trifluoromethyl)ethyl]-4,5-dihydroisoxazole-3-carboxamide; Rattus norvegicus [Cheng 2006b]
- N-(1-methylethyl)-N-phenyl-4-(trifluoroacetyl)benzamide; Rattus norvegicus [Wallace 2007]
- N-(1-methylhexyl)-4-(trifluoroacetyl)benzamide; Rattus norvegicus [Wallace 2007]
- N-(1-methylhexyl)-5-[2,2,2-trifluoro-1-hydroxy-1-(trifluoromethyl)ethyl]-4,5-dihydroisoxazole-3-carboxamide; Homo sapiens [Li 2008]
- N-(2-cyanoethyl)-N-ethyl-4-(2,2,2-trifluoro-1-hydroxy-1-trifluoromethylethyl)benzamide; Rattus norvegicus, Homo sapiens [Patel 2007, Cheng 2006a]
- N-(2-cyanoethyl)-N-ethyl-4-(trifluoroacetyl)benzamide; Rattus norvegicus [Patel 2007, Wallace 2007]
- N-(2-cyanoethyl)-N-phenoxy-4-(trifluoroacetyl)benzamide; Rattus norvegicus [Patel 2007, Wallace 2007]
- N-(2-dimethylaminoethyl)-N-[4-(2,2,2-trifluoro-1-hydroxy-1-trifluoromethylethyl)phenyl]isobutyramide; Homo sapiens [Cheng 2006a]
- N-(2-hydroxyethyl)-2-methyl-N-[4-[2,2,2-trifluoro-1-hydroxy-1-(trifluoromethyl)ethyl]phenyl]propanamide; Homo sapiens [Li 2008]
- N-(2-hydroxyethyl)-N-[4-(2,2,2-trifluoro-1-hydroxy-1-trifluoromethylethyl)phenyl]isobutyramide; Homo sapiens [Cheng 2006a]
- N-(2-hydroxyethyl)-N-[4-[2,2,2-trifluoro-1-hydroxy-1-(trifluoromethyl)ethyl]phenyl]morpholine-4-carboxamide; Homo sapiens [Li 2008]
- N-(2-methylcyclohexyl)-4-(trifluoroacetyl)benzamide; Rattus norvegicus [Wallace 2007]
- N-(2-methylcyclopropyl)-N-propyl-4-(trifluoroacetyl)benzamide; Rattus norvegicus [Wallace 2007]
- N-(2-methylpropyl)-4-(trifluoroacetyl)benzamide; Rattus norvegicus [Wallace 2007]
- N-(2-methylpropyl)-5-[2,2,2-trifluoro-1-hydroxy-1-(trifluoromethyl)ethyl]-4,5-dihydroisoxazole-3-carboxamide; Homo sapiens [Li 2008]
- N-(2-phenoxyethyl)-4-(trifluoroacetyl)benzamide; Rattus norvegicus [Patel 2007, Wallace 2007]
- N-(2-phenylethyl)-N-[4-[2,2,2-trifluoro-1-hydroxy-1-(trifluoromethyl)ethyl]phenyl]morpholine-4-carboxamide; Homo sapiens [Li 2008]
- N-(3,3-dimethylbutyl)-4-(trifluoroacetyl)benzamide; Rattus norvegicus [Wallace 2007]
- N-(3,3-dimethylbutyl)-5-[2,2,2-trifluoro-1-hydroxy-1-(trifluoromethyl)ethyl]-4,5-dihydroisoxazole-3-carboxamide; Homo sapiens [Li 2008]
- N-(3,3-dimethylbutyl)-N-(2-methylpropyl)-5-[2,2,2-trifluoro-1-hydroxy-1-(trifluoromethyl)ethyl]-4,5-dihydroisoxazole-3-carboxamide; Rattus norvegicus [Cheng 2006b]
- N-(3-cyanopropyl)-N-[4-(1,1,1,3,3,3-hexafluoro-2-hydroxypropan-2-yl)phenyl]morpholine-4-carboxamide; Homo sapiens [Singh 2009]
- N-(3-cyanopropyl)-N-[4-[2,2,2-trifluoro-1-hydroxy-1-(trifluoromethyl)ethyl]phenyl]morpholine-4-carboxamide; Homo sapiens [Li 2008]
- N-(3-phenoxypropyl)-4-(trifluoroacetyl)benzamide; Rattus norvegicus [Wallace 2007]
- N-(3-phenylpropanoyl)-N-[4-[2,2,2-trifluoro-1-hydroxy-1-(trifluoromethyl)ethyl]phenyl]glycine; Homo sapiens [Li 2008]
- N-(3-tert-butoxypropyl)-5-[2,2,2-trifluoro-1-hydroxy-1-(trifluoromethyl)ethyl]-4,5-dihydroisoxazole-3-carboxamide; Rattus norvegicus, Homo sapiens [Cheng 2006b, Li 2008]
- N-(4-cyanobutyl)-2-methyl-N-[4-[2,2,2-trifluoro-1-hydroxy-1-(trifluoromethyl)ethyl]phenyl]propanamide; Homo sapiens [Li 2008]
- N-(4-cyanobutyl)-N-[4-(1,1,1,3,3,3-hexafluoro-2-hydroxypropan-2-yl)phenyl]-2-methylpropanamide; Homo sapiens [Singh 2009]
- N-(4-cyanobutyl)-N-[4-(2,2,2-trifluoro-1-hydroxy-1-trifluoromethylethyl)phenyl]isobutyramide; Homo sapiens [Cheng 2006a]
- N-(4-cyanophenyl)-2-methyl-N-(5-[2,2,2-trifluoro-1-hydroxy-1-(trifluoromethyl)ethyl]-1,3-thiazol-2-yl)propanamide; Rattus norvegicus [Patel 2007]
- N-(4-cyanophenyl)-3-(1-methylethyl)-4-[4-[2,2,2-trifluoro-1-hydroxy-1-(trifluoromethyl)ethyl]phenyl]isoxazole-5-carboxamide; Rattus norvegicus [Patel 2007]
- N-(4-phenoxybutyl)-4-(trifluoroacetyl)benzamide; Rattus norvegicus [Wallace 2007]
- N-(5-methyl-4-[4-[2,2,2-trifluoro-1-hydroxy-1-(trifluoromethyl)ethyl]phenyl]isoxazol-3-yl)-3-phenylpropanamide; Homo sapiens [Li 2008]
- N-(5-methyl-4-[4-[2,2,2-trifluoro-1-hydroxy-1-(trifluoromethyl)ethyl]phenyl]isoxazol-3-yl)acetamide; Homo sapiens [Li 2008]
- N-(5-methyl-4-[4-[2,2,2-trifluoro-1-hydroxy-1-(trifluoromethyl)ethyl]phenyl]isoxazol-3-yl)hexanamide; Homo sapiens [Li 2008]
- N-(5-methyl-4-[4-[2,2,2-trifluoro-1-hydroxy-1-(trifluoromethyl)ethyl]phenyl]isoxazol-3-yl)pyridine-4-carboxamide; Homo sapiens [Li 2008]
- N-(6-methylheptyl)-5-[2,2,2-trifluoro-1-hydroxy-1-(trifluoromethyl)ethyl]-4,5-dihydroisoxazole-3-carboxamide; Rattus norvegicus [Cheng 2006b]
- N-(cyclohexylmethyl)-4-(trifluoroacetyl)benzamide; Rattus norvegicus [Patel 2007, Wallace 2007]
- N-(cyclopropylmethyl)-6-[2,2,2-trifluoro-1-hydroxy-1-(trifluoromethyl)ethyl]pyridine-3-carboxamide; Rattus norvegicus [Patel 2007]
- N-(furan-2-ylmethyl)-4-(trifluoroacetyl)benzamide; Rattus norvegicus [Wallace 2007]
- N-[(2-hydroxyphenoxy)methyl]-4-(trifluoroacetyl)benzamide; Rattus norvegicus [Wallace 2007]
- N-[2-(dimethylamino)ethyl]-2-methyl-N-[4-[2,2,2-trifluoro-1-hydroxy-1-(trifluoromethyl)ethyl]phenyl]propanamide; Homo sapiens [Li 2008]
- N-[2-(dimethylamino)ethyl]-N-[4-(1,1,1,3,3,3-hexafluoro-2-hydroxypropan-2-yl)phenyl]-2-methylpropanamide; Homo sapiens [Singh 2009]
- N-[3,5-bis(trifluoromethyl)phenyl]-4-(trifluoroacetyl)benzamide; Rattus norvegicus [Wallace 2007]
- N-[3-(1-methylethyl)-4-[4-[2,2,2-trifluoro-1-hydroxy-1-(trifluoromethyl)ethyl]phenyl]isoxazol-5-yl]-2-phenylbutanamide; Homo sapiens [Li 2008]
- N-[3-(1-methylethyl)-4-[4-[2,2,2-trifluoro-1-hydroxy-1-(trifluoromethyl)ethyl]phenyl]isoxazol-5-yl]pentanamide; Homo sapiens [Li 2008]
- N-[3-(1-methylethyl)-4-[4-[2,2,2-trifluoro-1-hydroxy-1-(trifluoromethyl)ethyl]phenyl]isoxazol-5-yl]pyridine-4-carboxamide; Homo sapiens [Li 2008]
- N-[3-[bis(1-methylethyl)amino]-3-oxopropyl]-5-[2,2,2-trifluoro-1-hydroxy-1-(trifluoromethyl)ethyl]-4,5-dihydroisoxazole-3-carboxamide; Rattus norvegicus [Cheng 2006b]
- N-[4-(1,1,1,3,3,3-hexafluoro-2-hydroxypropan-2-yl)phenyl]-2-methyl-N-[4-(1H-tetrazol-5-yl)butyl]propanamide; Homo sapiens [Singh 2009]
- N-[4-(1,1,1,3,3,3-hexafluoro-2-hydroxypropan-2-yl)phenyl]-2-methyl-N-propylpropanamide; Homo sapiens [Singh 2009]
- N-[4-(1,1,1,3,3,3-hexafluoro-2-hydroxypropan-2-yl)phenyl]-2-methylpropanamide; Homo sapiens [Singh 2009]
- N-[4-(1,1,1,3,3,3-hexafluoro-2-hydroxypropan-2-yl)phenyl]-2-phenoxyacetamide; Homo sapiens [Singh 2009]
- N-[4-(1,1,1,3,3,3-hexafluoro-2-hydroxypropan-2-yl)phenyl]-3-phenyl-N-(propan-2-yl)propanamide; Homo sapiens [Singh 2009]
- N-[4-(1,1,1,3,3,3-hexafluoro-2-hydroxypropan-2-yl)phenyl]-3-phenylpropanamide; Homo sapiens [Singh 2009]
- N-[4-(1,1,1,3,3,3-hexafluoro-2-hydroxypropan-2-yl)phenyl]-N,2-dimethylpropanamide; Homo sapiens [Singh 2009]
- N-[4-(1,1,1,3,3,3-hexafluoro-2-hydroxypropan-2-yl)phenyl]-N-(2-hydroxyethyl)-2-methylpropanamide; Homo sapiens [Singh 2009]
- N-[4-(1,1,1,3,3,3-hexafluoro-2-hydroxypropan-2-yl)phenyl]-N-(2-hydroxyethyl)morpholine-4-carboxamide; Homo sapiens [Singh 2009]
- N-[4-(1,1,1,3,3,3-hexafluoro-2-hydroxypropan-2-yl)phenyl]-N-(2-phenylethyl)morpholine-4-carboxamide; Homo sapiens [Singh 2009]
- N-[4-(1,1,1,3,3,3-hexafluoro-2-hydroxypropan-2-yl)phenyl]-N-(3-phenylpropanoyl)glycine; Homo sapiens [Singh 2009]
- N-[4-(1,1,1,3,3,3-hexafluoro-2-hydroxypropan-2-yl)phenyl]-N-(morpholin-4-ylcarbonyl)-beta-alanine; Homo sapiens [Singh 2009]
- N-[4-(1,1,1,3,3,3-hexafluoro-2-hydroxypropan-2-yl)phenyl]-N-hexylmorpholine-4-carboxamide; Homo sapiens [Singh 2009]
- N-[4-(1,1,1,3,3,3-hexafluoro-2-hydroxypropan-2-yl)phenyl]-N-methyl-2-phenoxyacetamide; Homo sapiens [Singh 2009]
- N-[4-(1,1,1,3,3,3-hexafluoro-2-hydroxypropan-2-yl)phenyl]-N-methyl-3-phenylpropanamide; Homo sapiens [Singh 2009]
- N-[4-(1,1,1,3,3,3-hexafluoro-2-hydroxypropan-2-yl)phenyl]-N-methylmorpholine-4-carboxamide; Homo sapiens [Singh 2009]
- N-[4-(1,1,1,3,3,3-hexafluoro-2-hydroxypropan-2-yl)phenyl]-N-methylpyridine-3-carboxamide; Homo sapiens [Singh 2009]
- N-[4-(1,1,1,3,3,3-hexafluoro-2-hydroxypropan-2-yl)phenyl]-N-methylpyridine-4-carboxamide; Homo sapiens [Singh 2009]
- N-[4-(1,1,1,3,3,3-hexafluoro-2-hydroxypropan-2-yl)phenyl]-N-octylmorpholine-4-carboxamide; Homo sapiens [Singh 2009]
- N-[4-(1,1,1,3,3,3-hexafluoro-2-hydroxypropan-2-yl)phenyl]-N-pentylmorpholine-4-carboxamide; Homo sapiens [Singh 2009]
- N-[4-(1,1,1,3,3,3-hexafluoro-2-hydroxypropan-2-yl)phenyl]-N-propylmorpholine-4-carboxamide; Homo sapiens [Singh 2009]
- N-[4-(1,1,1,3,3,3-hexafluoro-2-hydroxypropan-2-yl)phenyl]morpholine-4-carboxamide; Homo sapiens [Singh 2009]
- N-[4-(1H-tetrazol-5-yl)butyl]-N-[4-(2,2,2-trifluoro-1-hydroxy-1-trifluoromethylethyl)phenyl]isobutyramide; Rattus norvegicus, Homo sapiens [Patel 2007, Cheng 2006a]
- N-[4-(2,2,2-trifluoro-1-hydroxy-1-trifluoromethylethyl)phenyl]isobutyramide; Homo sapiens [Cheng 2006a]
- N-[4-(trifluoroacetyl)phenyl]morpholine-4-carboxamide; Rattus norvegicus [Wallace 2007]
- N-benzyl-3-phenyl-N-[4-(2,2,2-trifluoro-1-hydroxy-1-trifluoromethylethyl)phenyl]propionamide; Homo sapiens [Cheng 2006a]
- N-benzyl-3-phenyl-N-[4-[2,2,2-trifluoro-1-hydroxy-1-(trifluoromethyl)ethyl]phenyl]propanamide; Homo sapiens [Li 2008]
- N-benzyl-N-[4-(1,1,1,3,3,3-hexafluoro-2-hydroxypropan-2-yl)phenyl]-3-phenylpropanamide; Homo sapiens [Singh 2009]
- N-benzyl-N-methyl-4-(2,2,2-trifluoro-1-hydroxy-1-trifluoromethylethyl)benzamide; Homo sapiens [Cheng 2006a]
- N-butyl-2-methyl-N-[4-[2,2,2-trifluoro-1-hydroxy-1-(trifluoromethyl)ethyl]phenyl]propanamide; Homo sapiens [Li 2008]
- N-butyl-3-phenyl-N-[4-(2,2,2-trifluoro-1-hydroxy-1-trifluoromethylethyl)phenyl]propionamide; Homo sapiens [Cheng 2006a]
- N-butyl-3-phenyl-N-[4-[2,2,2-trifluoro-1-hydroxy-1-(trifluoromethyl)ethyl]phenyl]propanamide; Homo sapiens [Li 2008]
- N-butyl-N-(5-[2,2,2-trifluoro-1-hydroxy-1-(trifluoromethyl)ethyl]-1,3-thiazol-2-yl)acetamide; Rattus norvegicus [Patel 2007]
- N-butyl-N-(5-[2,2,2-trifluoro-1-hydroxy-1-(trifluoromethyl)ethyl]-1,3-thiazol-2-yl)pyridine-4-carboxamide; Rattus norvegicus [Patel 2007]
- N-butyl-N-[4-(1,1,1,3,3,3-hexafluoro-2-hydroxypropan-2-yl)phenyl]-2-methylpropanamide; Homo sapiens [Singh 2009]
- N-butyl-N-[4-(1,1,1,3,3,3-hexafluoro-2-hydroxypropan-2-yl)phenyl]-3-phenylpropanamide; Homo sapiens [Singh 2009]
- N-butyl-N-[4-(1,1,1,3,3,3-hexafluoro-2-hydroxypropan-2-yl)phenyl]morpholine-4-carboxamide; Homo sapiens [Singh 2009]
- N-butyl-N-[4-(2,2,2-trifluoro-1-hydroxy-1-trifluoromethylethyl)phenyl]isobutyramide; Rattus norvegicus, Homo sapiens [Patel 2007, Cheng 2006a]
- N-butyl-N-[4-[2,2,2-trifluoro-1-hydroxy-1-(trifluoromethyl)ethyl]phenyl]morpholine-4-carboxamide; Homo sapiens [Li 2008]
- N-cyclohexyl-3-phenyl-N-[4-(2,2,2-trifluoro-1-hydroxy-1-trifluoromethylethyl)phenyl]propionamide; Rattus norvegicus, Homo sapiens [Patel 2007, Cheng 2006a]
- N-cyclohexyl-3-phenyl-N-[4-[2,2,2-trifluoro-1-hydroxy-1-(trifluoromethyl)ethyl]phenyl]propanamide; Homo sapiens [Li 2008]
- N-cyclohexyl-N-[4-(1,1,1,3,3,3-hexafluoro-2-hydroxypropan-2-yl)phenyl]-3-phenylpropanamide; Homo sapiens [Singh 2009]
- N-ethyl-2-methyl-N-[4-[2,2,2-trifluoro-1-hydroxy-1-(trifluoromethyl)ethyl]phenyl]propanamide; Homo sapiens [Li 2008]
- N-ethyl-3-phenyl-N-[4-(2,2,2-trifluoro-1-hydroxy-1-trifluoromethylethyl)phenyl]propionamide; Homo sapiens [Cheng 2006a]
- N-ethyl-3-phenyl-N-[4-[2,2,2-trifluoro-1-hydroxy-1-(trifluoromethyl)ethyl]phenyl]propanamide; Homo sapiens [Li 2008]
- N-ethyl-N-(2-hydroxy-2-methylpropyl)-4-(trifluoroacetyl)benzamide; Rattus norvegicus [Wallace 2007]
- N-ethyl-N-(2-methoxyethyl)-4-(trifluoroacetyl)benzamide; Rattus norvegicus [Wallace 2007]
- N-ethyl-N-[4-(1,1,1,3,3,3-hexafluoro-2-hydroxypropan-2-yl)phenyl]-2-methylpropanamide; Homo sapiens [Singh 2009]
- N-ethyl-N-[4-(1,1,1,3,3,3-hexafluoro-2-hydroxypropan-2-yl)phenyl]-3-phenylpropanamide; Homo sapiens [Singh 2009]
- N-ethyl-N-[4-(1,1,1,3,3,3-hexafluoro-2-hydroxypropan-2-yl)phenyl]morpholine-4-carboxamide; Homo sapiens [Singh 2009]
- N-ethyl-N-[4-(1,1,1,3,3,3-hexafluoro-2-hydroxypropan-2-yl)phenyl]pyridine-4-carboxamide; Homo sapiens [Singh 2009]
- N-ethyl-N-[4-(2,2,2-trifluoro-1-hydroxy-1-trifluoromethylethyl)phenyl]isobutyramide; Rattus norvegicus, Homo sapiens [Patel 2007, Cheng 2006a]
- N-ethyl-N-[4-(2,2,2-trifluoro-1-hydroxy-1-trifluoromethylethyl)phenyl]isonicotinamide; Rattus norvegicus, Homo sapiens [Patel 2007, Cheng 2006a]
- N-ethyl-N-[4-[2,2,2-trifluoro-1-hydroxy-1-(trifluoromethyl)ethyl]phenyl]morpholine-4-carboxamide; Homo sapiens [Li 2008]
- N-ethyl-N-[4-[2,2,2-trifluoro-1-hydroxy-1-(trifluoromethyl)ethyl]phenyl]pyridine-4-carboxamide; Homo sapiens [Li 2008]
- N-ethylmaleimide (1 mM, 47% inhibition); Rhizobium leguminosarum [An 1999]
- N-heptyl-5-[2,2,2-trifluoro-1-hydroxy-1-(trifluoromethyl)ethyl]-4,5-dihydroisoxazole-3-carboxamide; Rattus norvegicus [Cheng 2006b]
- N-heptyl-N-[4-(1,1,1,3,3,3-hexafluoro-2-hydroxypropan-2-yl)phenyl]morpholine-4-carboxamide; Homo sapiens [Singh 2009]
- N-heptyl-N-[4-[2,2,2-trifluoro-1-hydroxy-1-(trifluoromethyl)ethyl]phenyl]morpholine-4-carboxamide; Homo sapiens [Li 2008]
- N-hexyl-4-(trifluoroacetyl)benzamide; Rattus norvegicus [Wallace 2007]
- N-hexyl-N-[4-[2,2,2-trifluoro-1-hydroxy-1-(trifluoromethyl)ethyl]phenyl]morpholine-4-carboxamide; Homo sapiens [Li 2008]
- N-isopropyl-3-phenyl-N-[4-(2,2,2-trifluoro-1-hydroxy-1-trifluoromethylethyl)phenyl]propionamide; Homo sapiens [Cheng 2006a]
- N-methoxy-N-methyl-4-(2,2,2-trifluoro-1-hydroxy-1-trifluoromethylethyl)benzamide; Homo sapiens [Cheng 2006a]
- N-methyl-2-phenoxy-N-(4-[2,2,2-trifluoro-1-hydroxy-1-(trifluoromethyl)ethyl]phenyl)acetamide; Homo sapiens [Cheng 2006a]
- N-methyl-2-phenoxy-N-[4-(trifluoroacetyl)phenyl]acetamide; Rattus norvegicus [Wallace 2007]
- N-methyl-2-phenoxy-N-[4-[2,2,2-trifluoro-1-hydroxy-1-(trifluoromethyl)ethyl]phenyl]acetamide; Homo sapiens [Lo 2008, Li 2008]
- N-methyl-3-phenyl-N-[4-(2,2,2-trifluoro-1-hydroxy-1-trifluoromethylethyl)phenyl]propionamide; Homo sapiens [Cheng 2006a]
- N-methyl-3-phenyl-N-[4-[2,2,2-trifluoro-1-hydroxy-1-(trifluoromethyl)ethyl]phenyl]propanamide; Homo sapiens [Li 2008]
- N-methyl-N-(1-methylethyl)-5-[2,2,2-trifluoro-1-hydroxy-1-(trifluoromethyl)ethyl]-4,5-dihydroisoxazole-3-carboxamide; Rattus norvegicus [Cheng 2006b]
- N-methyl-N-(2-methylpropyl)-5-[2,2,2-trifluoro-1-hydroxy-1-(trifluoromethyl)ethyl]-4,5-dihydroisoxazole-3-carboxamide; Homo sapiens [Li 2008]
- N-methyl-N-(2-phenoxyethyl)-4-(trifluoroacetyl)benzamide; Rattus norvegicus [Wallace 2007]
- N-methyl-N-(4-[2,2,2-trifluoro-1-hydroxy-1-(trifluoromethyl)ethyl]phenyl)pyridine-4-carboxamide; Rattus norvegicus [Patel 2007]
- N-methyl-N-[4-(2,2,2-trifluoro-1-hydroxy-1-trifluoromethylethyl)phenyl]isobutyramide; Rattus norvegicus, Homo sapiens [Patel 2007, Cheng 2006a]
- N-methyl-N-[4-(2,2,2-trifluoro-1-hydroxy-1-trifluoromethylethyl)phenyl]isonicotinamide; Homo sapiens [Cheng 2006a]
- N-methyl-N-[4-(2,2,2-trifluoro-1-hydroxy-1-trifluoromethylethyl)phenyl]nicotinamide; Homo sapiens [Cheng 2006a]
- N-methyl-N-[4-[2,2,2-trifluoro-1-hydroxy-1-(trifluoromethyl)ethyl]phenyl]morpholine-4-carboxamide; Homo sapiens [Li 2008]
- N-methyl-N-[4-[2,2,2-trifluoro-1-hydroxy-1-(trifluoromethyl)ethyl]phenyl]pyridine-3-carboxamide; Homo sapiens [Li 2008]
- N-methyl-N-[4-[2,2,2-trifluoro-1-hydroxy-1-(trifluoromethyl)ethyl]phenyl]pyridine-4-carboxamide; Homo sapiens [Li 2008]
- N-methyl-N-phenethyl-4-(2,2,2-trifluoro-1-hydroxy-1-trifluoromethylethyl)benzamide; Homo sapiens [Cheng 2006a]
- N-octyl-N-[4-[2,2,2-trifluoro-1-hydroxy-1-(trifluoromethyl)ethyl]phenyl]morpholine-4-carboxamide; Homo sapiens [Li 2008]
- N-pentyl-N-[4-[2,2,2-trifluoro-1-hydroxy-1-(trifluoromethyl)ethyl]phenyl]morpholine-4-carboxamide; Homo sapiens [Li 2008]
- N-phenethyl-4-(2,2,2-trifluoro-1-hydroxy-1-trifluoromethylethyl) benzamide; Homo sapiens [Cheng 2006a]
- N-propyl-N-[4-(2,2,2-trifluoro-1-hydroxy-1-trifluoromethylethyl)phenyl]isobutyramide; Rattus norvegicus, Homo sapiens [Patel 2007, Cheng 2006a]
- N-propyl-N-[4-[2,2,2-trifluoro-1-hydroxy-1-(trifluoromethyl)ethyl]phenyl]morpholine-4-carboxamide; Homo sapiens [Li 2008]
- NAD+; Homo sapiens [Lo 2008]
- NEM; Rattus norvegicus, Anser sp., Cairina moschata [Landriscina 1971, Buckner 1976, Kim 1978a, Kim 1978b, Kolattukudy 1981]
- NEM (enzyme with malonyl-CoA:acetate CoA transferase activity, acetylCoA:malonate CoA transferase and malonyl-CoA decarboxylase activity completely loses its malonate decarboxylase activity by treatment with NEM); Acinetobacter calcoaceticus [Byun 1997]
- NEM (inhibits iodoacetamide-induced malonyl-CoA decarboxylase activity); Saccharomyces cerevisiae [Kawaguchi 1982]
- NEM (no inhibition); Saccharopolyspora erythraea, Bos taurus [Hunaiti 1984, Svoronos 1988]
- p-chloromercuribenzoate; Rattus norvegicus [Landriscina 1971]
- p-chloromercuribenzoate (0.1 mM, 95.5% inhibition); Rhizobium leguminosarum [An 1999]
- p-hydroxymercuribenzoate; Anser sp., Rattus norvegicus, Aix sponsa, Cairina moschata, Mycobacterium tuberculosis [Buckner 1976, Kim 1978a, Kim 1978b, Kim 1978c, Kolattukudy 1981]
- p-hydroxymercuribenzoate (insensitive); Pseudomonas fluorescens, Saccharopolyspora erythraea, Bos taurus [Kim 1979, Hunaiti 1984, Svoronos 1988]
- palmitoyl-CoA; Rattus norvegicus [Landriscina 1971]
- palmitoyl-CoA (noncompetitive); Bos taurus [Scholte 1973]
- piperidin-1-yl-[4-(2,2,2-trifluoro-1-hydroxy-1-trifluoromethylethyl)phenyl]methanone; Homo sapiens [Cheng 2006a]
- propionyl-CoA; Bos taurus, Rattus norvegicus, Mycobacterium tuberculosis, Saccharopolyspora erythraea [Scholte 1973, Koeppen 1974, Kim 1978a, Kim 1978c, Kim 1979, Kolattukudy 1981, Hunaiti 1984]
- propionyl-CoA (insensitive); Pseudomonas fluorescens [Kim 1979]
- pyridoxal 5'-phosphate (partly competitive); Bos taurus [Scholte 1973]
- pyrrolidin-1-yl-[4-(2,2,2-trifluoro-1-hydroxy-1-trifluoromethylethyl)phenyl]methanone; Homo sapiens [Cheng 2006a]
- SO42- (reversible); Saccharopolyspora erythraea [Hunaiti 1984]
- succinyl-CoA; Rattus norvegicus, Mycobacterium tuberculosis, Pseudomonas fluorescens, Saccharopolyspora erythraea [Koeppen 1974, Kim 1979, Kolattukudy 1981, Hunaiti 1984]
- tert-butyl (3R)-3-[(((5R)-5-[2,2,2-trifluoro-1-hydroxy-1-(trifluoromethyl)ethyl]-4,5-dihydroisoxazol-3-yl)carbonyl)amino]butanoate; Rattus norvegicus [Cheng 2006b]
- tert-butyl (3R)-3-[(((5S)-5-[2,2,2-trifluoro-1-hydroxy-1-(trifluoromethyl)ethyl]-4,5-dihydroisoxazol-3-yl)carbonyl)amino]butanoate; Rattus norvegicus [Cheng 2006b]
- tert-butyl (3R)-3-[((5-[2,2,2-trifluoro-1-hydroxy-1-(trifluoromethyl)ethyl]-4,5-dihydroisoxazol-3-yl)carbonyl)amino]butanoate; Rattus norvegicus [Cheng 2006b]
- tert-butyl (3R)-3-[([(5R)-5-[2,2,2-trifluoro-1-hydroxy-1-(trifluoromethyl)ethyl]-4,5-dihydroisoxazol-3-yl]carbonyl)amino]butanoate; Homo sapiens [Li 2008]
- tert-butyl (3R)-3-[([(5S)-5-[2,2,2-trifluoro-1-hydroxy-1-(trifluoromethyl)ethyl]-4,5-dihydroisoxazol-3-yl]carbonyl)amino]butanoate; Homo sapiens [Li 2008]
- tert-butyl (3R)-5-methyl-3-[([5-[2,2,2-trifluoro-1-hydroxy-1-(trifluoromethyl)ethyl]-4,5-dihydroisoxazol-3-yl]carbonyl)amino]hexanoate; Rattus norvegicus [Cheng 2006b]
- tert-butyl (3S)-3-[(((5R)-5-[2,2,2-trifluoro-1-hydroxy-1-(trifluoromethyl)ethyl]-4,5-dihydroisoxazol-3-yl)carbonyl)amino]butanoate; Rattus norvegicus [Cheng 2006b]
- tert-butyl (3S)-3-[(((5S)-5-[2,2,2-trifluoro-1-hydroxy-1-(trifluoromethyl)ethyl]-4,5-dihydroisoxazol-3-yl)carbonyl)amino]butanoate; Rattus norvegicus [Cheng 2006b]
- tert-butyl (3S)-3-[((5-[2,2,2-trifluoro-1-hydroxy-1-(trifluoromethyl)ethyl]-4,5-dihydroisoxazol-3-yl)carbonyl)amino]butanoate; Rattus norvegicus [Cheng 2006b]
- tert-butyl (3S)-3-[([(5R)-5-[2,2,2-trifluoro-1-hydroxy-1-(trifluoromethyl)ethyl]-4,5-dihydroisoxazol-3-yl]carbonyl)amino]butanoate; Homo sapiens [Li 2008]
- tert-butyl (3S)-3-[([(5S)-5-[2,2,2-trifluoro-1-hydroxy-1-(trifluoromethyl)ethyl]-4,5-dihydroisoxazol-3-yl]carbonyl)amino]butanoate; Homo sapiens [Li 2008]
- tert-butyl (3S)-3-[([5-[2,2,2-trifluoro-1-hydroxy-1-(trifluoromethyl)ethyl]-4,5-dihydroisoxazol-3-yl]carbonyl)amino]butanoate; Homo sapiens [Lo 2008]
- tert-butyl (3S)-5-methyl-3-[([5-[2,2,2-trifluoro-1-hydroxy-1-(trifluoromethyl)ethyl]-4,5-dihydroisoxazol-3-yl]carbonyl)amino]hexanoate; Rattus norvegicus [Cheng 2006b]
- tert-butyl 3-(5-(1,1,1,3,3,3-hexafluoro-2-hydroxypropan-2-yl)-4,5-dihydroisoxazole-3-carboxamido)butanoate (i.e. CBM-301940); Rattus norvegicus [Cheng 2006b]
- tert-butyl 3-[((5-[2,2,2-trifluoro-1-hydroxy-1-(trifluoromethyl)ethyl]-4,5-dihydroisoxazol-3-yl)carbonyl)amino]butanoate; Rattus norvegicus [Cheng 2006b]
- tert-butyl 3-[([5-[2,2,2-trifluoro-1-hydroxy-1-(trifluoromethyl)ethyl]-4,5-dihydroisoxazol-3-yl]carbonyl)amino]propanoate; Rattus norvegicus [Cheng 2006b]
- tert-butyl 5-methyl-3-[([5-[2,2,2-trifluoro-1-hydroxy-1-(trifluoromethyl)ethyl]-4,5-dihydroisoxazol-3-yl]carbonyl)amino]hexanoate; Rattus norvegicus, Homo sapiens [Cheng 2006b, Li 2008]
- tert-butyl N-([5-[2,2,2-trifluoro-1-hydroxy-1-(trifluoromethyl)ethyl]-4,5-dihydroisoxazol-3-yl]carbonyl)-b-alaninate; Homo sapiens [Li 2008]
- tert-butyl N-([5-[2,2,2-trifluoro-1-hydroxy-1-(trifluoromethyl)ethyl]-4,5-dihydroisoxazol-3-yl]carbonyl)leucinate; Rattus norvegicus [Cheng 2006b]
- tert-butyl N-([5-[2,2,2-trifluoro-1-hydroxy-1-(trifluoromethyl)ethyl]-4,5-dihydroisoxazol-3-yl]carbonyl)phenylalaninate; Homo sapiens [Li 2008]
- Vanillin; Bos taurus [Scholte 1973]

References:
[Landriscina 1971] Landriscina, C.; Gnoni, G.V.; Quagliariello, E. Properties of malonyl-CoA decarboxylase and its relation with malonyl-CoA incorporation into fatty acids by rat liver mitochondria (1971), Eur. J. Biochem., 19, 573-580.
[Scholte 1973] Scholte, H.R. Liver malonyl-CoA decarboxylase (1973), Biochim. Biophys. Acta, 309, 457-465.
[Koeppen 1974] Koeppen, A.H.; Mitzen, E.J.; Ammoumi, A.A. Malonate metabolism in rat brain mitochondria (1974), Biochemistry, 13, 3589-3595.
[Buckner 1976] Buckner, J.S.; Kolattukudy, P.E.; Poulose, A.J. Purification and properties of malonyl-coenzyme A decarboxylase, a regulatory enzyme from the uropygial gland of goose (1976), Arch. Biochem. Biophys., 177, 539-551.
[Kim 1978a] Kim, Y.S.; Kolattukudy, P.E. Purification and properties of malonyl-CoA decarboxylase from rat liver mitochondria and its immunological comparison with the enzymes from rat brain, heart, and mammary gland (1978), Arch. Biochem. Biophys., 190, 234-246.
[Kim 1978b] Kim, Y.S.; Kolattukudy, P.E. Malonyl-CoA decarboxylase from the uropygial gland of waterfowl: purification, properties, immunological comparison, and role in regulating the synthesis of multimethyl-branched fatty acids (1978), Arch. Biochem. Biophys., 190, 585-597.
[Kim 1978c] Kim, Y.S.; Kolattukudy, P.E. Malonyl-CoA decarboxylase from the mammary gland of lactating rat. Purification, properties and subcellular localization (1978), Biochim. Biophys. Acta, 531, 187-196.
[Kim 1979] Kim, Y.S.; Kolattukudy, P.E.; Boos, A. Malonyl-CoA decarboxylase from Mycobacterium tuberculosis and Pseudomonas fluorescence (1979), Arch. Biochem. Biophys., 196, 543-551.
[Kolattukudy 1981] Kolattukudy, P.E.; Poulose, A.J.; Kim, Y.S. Malonyl-CoA decarboxylase from avian, mammalian, and microbial sources (1981), Methods Enzymol., 71, 150-163.
[Kawaguchi 1982] Kawaguchi, A.; Tomoda, H.; Nozoe, S.; Omura, S.; Okuda, S. Mechanism of action of cerulenin on fatty acid synthetase. Effect of cerulenin on iodoacetamide-induced malonyl-CoA decarboxylase (1982), J. Biochem., 92, 7-12.
[Hunaiti 1984] Hunaiti, A.R.; Kolattukudy, P.E. Malonyl-CoA decarboxylase from Streptomyces erythreus: purification, properties, and possible role in the production of erythromycin (1984), Arch. Biochem. Biophys., 229, 426-439.
[Svoronos 1988] Svoronos, S.; Kumar, S. Decarboxylation of malonyl-CoA by lactating bovine mammary fatty acid synthase (1988), Comp. Biochem. Physiol. B, 90, 179-185.
[Byun 1997] Byun, H.S.; Kim, Y.S. CoA transferase and malonyl-CoA decarboxylase activity of malonate decarboxylase from Acinetobacter calcoaceticus (1997), J. Biochem. Mol. Biol., 30, 246-252.
[An 1999] An, J.H.; Lee, G.Y.; Song, J.H.; Lee, D.W.; Kim, Y.S. Properties of malonyl-CoA decarboxylase from Rhizobium trifolii (1999), J. Biochem. Mol. Biol., 32, 414-418.
[Patel 2007] Patel, M.R.; Talele, T.T. 3D-QSAR studies on malonyl coenzyme A decarboxylase inhibitors (2007), Bioorg. Med. Chem., 15, 4470-4481.
[Wallace 2007] Wallace, D.M.; Haramura, M.; Cheng, J.F.; Arrhenius, T.; Nadzan, A.M. Novel trifluoroacetophenone derivatives as malonyl-CoA decarboxylase inhibitors (2007), Bioorg. Med. Chem. Lett., 17, 1127-1130.
[Cheng 2006a] Cheng, J.F.; Chen, M.; Wallace, D.; Tith, S.; Haramura, M.; Liu, B.; Mak, C.C.; Arrhenius, T.; Reily, S.; Brown, S.; Thorn, V.; Harmon, C.; Barr, R.; Dyck, J.R.; Lopaschuk, G.D.; Nadzan, A.M. Synthesis and structure-activity relationship of small-molecule malonyl coenzyme A decarboxylase inhibitors (2006), J. Med. Chem., 49, 1517-1525.
[Cheng 2006b] Cheng, J.F.; Huang, Y.; Penuliar, R.; Nishimoto, M.; Liu, L.; Arrhenius, T.; Yang, G.; Oleary, E.; Barbosa, M.; Barr, R.; Dyck, J.R.; Lopaschuk, G.D.; Nadzan, A.M. Discovery of potent and orally available malonyl-CoA decarboxylase inhibitors as cardioprotective agents (2006), J. Med. Chem., 49, 4055-4058.
[Lo 2008] Lo, M.C.; Wang, M.; Kim, K.W.; Busby, J.; Yamane, H.; Zondlo, J.; Yuan, C.; Young, S.W.; Xiao, S.H. A highly sensitive high-throughput luminescence assay for malonyl-CoA decarboxylase (2008), Anal. Biochem., 376, 122-130.
[Li 2008] Li, J.; Lei, B.; Liu, H.; Li, S.; Yao, X.; Liu, M.; Gramatica, P. QSAR study of malonyl-CoA decarboxylase inhibitors using GA-MLR and a new strategy of consensus modeling (2008), J. Comput. Chem., 29, 2636-2647.
[Singh 2009] Singh, P.; Kumar, R.; Sharma, B.; Prabhakar, Y. Topological descriptors in modeling malonyl coenzyme A decarboxylase inhibitory activity: N-alkyl-N-(1,1,1,3,3,3-hexafluoro-2-hydroxypropylphenyl) amide derivatives (2009), J. Enzyme Inhib. Med. Chem., 24, 77-85.
[Samokhvalov 2012] Samokhvalov, V.; Ussher, J.R.; Fillmore, N.; Armstrong, I.K.; Keung, W.; Moroz, D.; Lopaschuk, D.G.; Seubert, J.; Lopaschuk, G.D. Inhibition of malonyl-CoA decarboxylase reduces the inflammatory response associated with insulin resistance (2012), Am. J. Physiol. Endocrinol. Metab., 303, E1459-E1468.
[Ling 2016] Ling, B.; Liu, Y.; Li, X.; Wang, Z.; Bi, S. Identification of the active site of human mitochondrial malonyl-coenzyme A decarboxylase A combined computational study (2016), Proteins, 84, 792-802 .